(R)-4-Hydroxymandelate (cpd03170) in ModelSEED biochemistry

formula C8H7O4, charge -1, mass 167.0; SMILES O=C([O-])[C@H](O)c1ccc(O)cc1; InChIKey YHXHKYRQLYQUIH-SSDOTTSWSA-M

Synonyms: (R)-4-hydroxymandelic acid; D-4-hydroxymandelate; D-p-hydroxymandelate

KEGG C05343; MetaCyc CPD-105

Formed in:
- (S)-4-Hydroxymandelate <=> (R)-4-Hydroxymandelate (rxn02904, EC 5.1.2.2)
- O2 + p-hydroxyphenylpyruvate => CO2 + (R)-4-Hydroxymandelate (rxn15552, EC 1.13.11.46)